Organism: Staphylococcus aureus (strain MSSA476)

Member: 7-cyano-7-deazaguanine synthase, gene queC (SAS0677), UniProt Q6GBB8, EC 6.3.4.20
  7-carboxy-7-carbaguanine + NH4(+) + 2 ATP => 7-cyano-7-carbaguanine + 2 AMP + 2 diphosphate + 2 H(+) [RHEA:27982]
  7-carboxy-7-carbaguanine + ATP + H(+) => 7-carboxyadenylyl-7-carbaguanine + diphosphate [RHEA:85175]
  7-carboxyadenylyl-7-carbaguanine + NH4(+) => 7-amido-7-carbaguanine + AMP + 2 H(+) [RHEA:85179]
  7-amido-7-carbaguanine + ATP => 7-iminomethyladenylyl-7-carbaguanine + diphosphate [RHEA:85183]
  7-iminomethyladenylyl-7-carbaguanine => 7-cyano-7-carbaguanine + AMP + H(+) [RHEA:85187]
  Cofactors: Zn(2+)
  Evidence for the pathway: by sequence model

Pathway: 7-cyano-7-deazaguanine biosynthesis (purine metabolism) in Staphylococcus aureus (strain MSSA476).
